Oxidative stress process in SCIRI may involve signaling pathways and interaction mechanisms
The role of oxidative stress in spinal cord ischemia reperfusion injury: mechanisms and therapeutic implications. Yu Xing, et al. Front Cell Neurosci. 2025 Jun 24;19(NA). PMC12236186, F4

The oxidative stress process in SCIRI may involve signaling pathways and interaction mechanisms. After the MAPK pathway is activated, it promotes the dissociation of Nrf2 and Keap1. Nrf2 translocates to the nucleus, heterodimerizes with sMaf in the nucleus, and binds to an enhancer sequence called ARE. This, in turn, stimulates the expression of HO-1, NQO1, CAT, and SOD, thereby inhibiting oxidative stress through feedback. Nrf2 and NF-κB can influence each other and jointly regulate the pathological process

Automatic matches of the figure's words to Homo sapiens gene names (unchecked): PEAK1, NLRP3, NQO1, CAT
